# Arginine vasopressin-induced protein 1 (gene AVPI1, UniProt Q5T686, HMDBP09057, locus 10q24.2); also called AVP-induced protein 1

Organism: Homo sapiens
General function: Involved in cell cycle
Specific function: May be involved in MAP kinase activation, epithelial sodium channel (ENaC) down-regulation and cell cycling

## Associated metabolites
Sodium

## References
PMID 15489334, PMID 15164054, PMID 15498874